EC 1.5.1.3: dihydrofolate reductase (BRENDA) (part 34 of 34)
Reaction: 5,6,7,8-tetrahydrofolate + NADP+ = 7,8-dihydrofolate + NADPH + H+

Specific activity (µmol/min/mg):
- 0.06 mutant L62F, pH not specified in the publication, temperature not specified in the publication; Lactiplantibacillus plantarum [Khiralla 2019]
- 1.51 wild-type, pH not specified in the publication, temperature not specified in the publication; Lactiplantibacillus plantarum [Khiralla 2019]

References:
[Khiralla 2019] Khiralla, G.; El-Tarras, A.; Elhariry, H. Dihydrofolate reductase thermosensitive (ts-dfrA) mutant induces dihydrofolate overproduction by Lactobacillus plantarum (2019), Food Biotechnol., 33, 17-33 .